(6R)-5,10-methenyltetrahydrofolate (Homo sapiens): relations recorded in Recon X
The pairs below are inferred automatically from reactions and complexes. Any citations are for those, not for the pair itself.

(6R)-5,10-methenyltetrahydrofolate is produced from (6R)-5,10-methylenetetrahydrofolate(2-) [PMID 2786332, 8218174, 12937168]; (6S)-5-formyltetrahydrofolate(2-) [PMID 8522195, 12207015, 12764149]; 10-formyltetrahydrofolate(2-) [PMID 2786332, 12937168]; 5-formimidoyltetrahydrofolate(2-) [PMID 14697341].
(6R)-5,10-methenyltetrahydrofolate is used to produce (6R)-5,10-methylenetetrahydrofolate(2-) [PMID 2786332, 8218174, 12937168]; (6S)-5-formyltetrahydrofolate(2-) [PMID 7916605]; 10-formyltetrahydrofolate(2-) [PMID 2786332, 8218174, 12937168, 21163947, 24733394].